A compound

Properties
- Formula: C6H14N2O2
- Exact mass: 146.1055
- Mol weight: 146.19

Reactions
- L-Lysine <=> this compound (R00461, EC 5.4.3.2)
- this compound <=> (3S,5S)-3,5-Diaminohexanoate (R03275, EC 5.4.3.3)
- Acetyl-CoA + this compound <=> CoA + (3S)-6-Acetamido-3-aminohexanoate (R11701, EC 2.3.1.264)

Pathways
- Lysine degradation (map00310)
- Metabolic pathways (map01100)

The compound described above: (3S)-3,6-Diaminohexanoate
KEGG compound C01142
Also called: L-beta-Lysine

Cross-references
- PubChem: 4373
- ChEBI: 15613
- PDB-CCD: KBE[PDBj]
- J-GLOBAL: J79.639E
